superpathway of pterocarpan biosynthesis (via formononetin)

Organisms with evidence: Glycine max, Cicer arietinum, Glycyrrhiza glabra, Lotus japonicus, Medicago sativa, Phaseolus vulgaris, Pisum sativum, Pueraria montana
Source: PlantCyc 17.0

Steps:
1. (-)-maackiain => (+)-maackiain (RXN-2054)
   no enzyme is linked to this step in the database
2. (+)-maackiain + a reduced [NADPH-hemoprotein reductase] + dioxygen => (+)-6a-hydroxymaackiain + an oxidized [NADPH-hemoprotein reductase] + H2O (EC 1.14.14; RXN-4561)
   enzyme: pterocarpan 6a-hydroxylase [Pisum sativum], gene not recorded
3. (3R,4R)-7,2,4,2'-tetrahydroxy-4',5'-methylenedioxyisoflav-3-ene => (+)-6a-hydroxymaackiain + H2O (EC 4.2.1; RXN-16377)
   no enzyme is linked to this step in the database
4. S-adenosyl-L-methionine + (+)-6a-hydroxymaackiain => H+ + (+)-pisatin + S-adenosyl-L-homocysteine (EC 2.1.1.270; RXN-4002)
   enzyme: 6a-hydroxymaackiain-3-O-methyltransferase [Pisum sativum], encoded by HMM6
   follows step 2
5. (3R,4R)-3-(6-hydroxy-1,3-benzodioxol-5-yl)-3,4-dihydro-2H-chromene-4,7-diol => 7,2'-dihydroxy-4',5'-methylenedioxyisoflav-3-ene + H2O (EC 4.2.1; RXN-16376)
   no enzyme is linked to this step in the database
[(-)-maackiain biosynthesis]
6. formononetin + dioxygen + a reduced [NADPH-hemoprotein reductase] => calycosin + H2O + an oxidized [NADPH-hemoprotein reductase] (EC 1.14.14.88; RXN-3762)
   enzyme: isoflavone 3'-hydroxylase [Cicer arietinum], gene not recorded; inhibited by tetcyclacis, juglone, BAS 110
7. calycosin + a reduced [NADPH-hemoprotein reductase] + dioxygen => pseudobaptigenin + an oxidized [NADPH-hemoprotein reductase] + H2O (EC 1.14.19.63; RXN-3763)
   enzyme: pseudobaptigenin synthase [Cicer arietinum], gene not recorded; inhibited by plumbagin, ketoconazole, juglone
8. pseudobaptigenin + a reduced [NADPH-hemoprotein reductase] + dioxygen => 2'-hydroxypseudobaptigenin + an oxidized [NADPH-hemoprotein reductase] + H2O (EC 1.14.14.89; RXN-3765)
   enzyme: 4'-methoxyisoflavone 2'-hydroxylase [Zea mays], gene not recorded (protein Zm00001d034097_P001)
   enzyme: isoflavone 2'-hydroxylase [Medicago truncatula], encoded by CYP81E7; located in perinuclear space, endoplasmic reticulum
   enzyme: isoflavone 2'-hydroxylase [Cicer arietinum], encoded by CYP81E3
   enzyme: isoflavone 2'-hydroxylase [Glycyrrhiza glabra], encoded by CYP81E1
9. 2'-hydroxypseudobaptigenin + NADPH + H+ => (3R)-sophorol + NADP+ (EC 1.3.1.45; RXN-3766)
   enzyme: isoflavone reductase [Pisum sativum], encoded by IFR
   enzyme: isoflavone reductase [Cicer arietinum], gene not recorded
10. (3R)-sophorol + NADPH + H+ => (3R,4R)-3-(6-hydroxy-1,3-benzodioxol-5-yl)-3,4-dihydro-2H-chromene-4,7-diol + NADP+ (EC 1.1.1.348; RXN-3768)
   enzyme: pterocarpan synthase [Cicer arietinum], gene not recorded
11. (3R,4R)-3-(6-hydroxy-1,3-benzodioxol-5-yl)-3,4-dihydro-2H-chromene-4,7-diol => (-)-maackiain + H2O (EC 4.2.1.139; RXN-13700)
   no enzyme is linked to this step in the database
[(-)-medicarpin biosynthesis]
12. formononetin + a reduced [NADPH-hemoprotein reductase] + dioxygen => 2-hydroxyformononetin + an oxidized [NADPH-hemoprotein reductase] + H2O (EC 1.14.14.89; ISOFLAVONE-2-HYDROXYLASE-RXN)
   enzyme: isoflavone 2'-hydroxylase [Medicago truncatula], encoded by CYP81E7; located in perinuclear space, endoplasmic reticulum
   enzyme: 4'-methoxyisoflavone 2'-hydroxylase [Zea mays], gene not recorded (protein Zm00001d034095_P001)
   enzyme: isoflavone 2'-hydroxylase [Cicer arietinum], encoded by CYP81E3
   enzyme: isoflavone 2'-hydroxylase [Glycyrrhiza glabra], encoded by CYP81E1
13. 2-hydroxyformononetin + NADPH + H+ <=> (3R)-vestitone + NADP+ (EC 1.3.1.45; RXN-3562)
   enzyme: isoflavone reductase [Medicago sativa], encoded by pIFRalf1
   enzyme: isoflavone reductase [Cicer arietinum], gene not recorded
14. (3R)-vestitone + NADPH + H+ => (3R,4R)-7,2'-dihydroxy-4'-methoxyisoflavanol + NADP+ (EC 1.1.1.348; RXN-3601)
   enzyme: vestitone reductase [Medicago sativa], encoded by pVR1; inhibited by (3R)-vestitone
   enzyme: pterocarpan synthase [Cicer arietinum], gene not recorded
15. (3R,4R)-7,2'-dihydroxy-4'-methoxyisoflavanol => (-)-medicarpin + H2O (EC 4.2.1.139; RXN-3602)
   enzyme: DMI dehydratase [Medicago sativa], gene not recorded
[formononetin biosynthesis]
16. (2R,3S)-2,4',7-trihydroxyisoflavanone => daidzein + H2O (EC 4.2.1.105; RXN-3284)
   enzyme: 2-hydroxyisoflavanone dehydratase [Glycine max], encoded by HIDH
   enzyme: 2-hydroxyisoflavanone dehydratase [Glycyrrhiza echinata], gene not recorded; inhibited by (R,R)-2,3-butanediol, p-chloromercuriphenylsulfonate
17. (2R,3S)-2,4',7-trihydroxyisoflavanone + S-adenosyl-L-methionine => (2R,3S)-2,7-dihydroxy-4'-methoxyisoflavanone + S-adenosyl-L-homocysteine (EC 2.1.1.212; RXN-3624)
   enzyme: 2,7,4'-trihydroxyisoflavanone-4'-O-methyltransferase [Glycyrrhiza glabra], encoded by HI4'OMT
   enzyme: 2,7,4'-trihydroxyisoflavanone-4'-O-methyltransferase [Lotus japonicus], encoded by HI4'OMT
18. (2R,3S)-2,7-dihydroxy-4'-methoxyisoflavanone => formononetin + H2O (RXN-3625)
   enzyme: 2,7-dihydroxy-4'-methoxyisoflavanone dehydratase [Glycyrrhiza echinata], encoded by HIDM
19. daidzein + S-adenosyl-L-methionine => formononetin + S-adenosyl-L-homocysteine (EC 2.1.1.46; RXN-3542)
   enzyme: isoflavone-4'-O-methyltransferase [Cicer arietinum], gene not recorded; activated by p-chloromercuribenzoate (allosteric); inhibited by S-adenosyl-L-homocysteine (noncompetitive)
   follows step 16

Genes (10): HMM6, CYP81E7, CYP81E3, CYP81E1, IFR, pIFRalf1, pVR1, HIDH, HI4'OMT, HIDM

Identifier: PWY-2229
Pathway class: Isoflavonoid Biosynthesis
Sub-pathways: (-)-maackiain biosynthesis; (-)-medicarpin biosynthesis; formononetin biosynthesis
Linked pathways: daidzein -> superpathway of pterocarpan biosynthesis (via daidzein); (2R,3S)-2,4',7-trihydroxyisoflavanone -> isoflavonoid biosynthesis I
Expected taxonomic range: Fabaceae
References: PMID 12610212, 8071365, 7805842, 7625843

Summary:
General background: Pterocarpans constitute a group of natural isoflavonoids, which are typically involved as phytoalexins in the defense against pathogens of leguminous plants. In contrast to many other isoflavonoids, pterocarpans are mostly not constitutively expressed but induced by biotic and abiotic stress. Formononetin is a crucial intermediate in the biosynthesis of phytoalexins, and as such the starting point for the formation of various pterocarpans. The recent discovery of a new 4'-O-methyltransferase [PMID 12610212], which facilitates an additional biosynthetic route to synthesize formononetin, sheds new light on the intermediary steps of phytoalexin production in legumes. The biosynthetic route of pterocarpans leads to various compounds distinctive for certain leguminous species. The simple pterocarpans medicarpin (alfalfa), maackiain (chickpea) and pisatin (pea) are characterized by methoxy, methylendioxy and 6a-hydroxyl ring substitutents. On the other side there are the complex type pterocarpans, such as phaseollins (bean) and gluceollins (soybean) bearing prenyl substituents on their furan ring structure. About the pathway: The biosynthesis of pterocarpans is salient by the stereo-specificity of many of the enzymes involved. Pterocarpan synthase, the enzyme converting 2'-hydroxyisoflavanones [e.g. (-)-vestitone] to the corresponding pterocarpans [e.g. (6aR, 11aR)-medicarpin] has been demonstrated in alfalfa to consist of in fact two enzymes, a reductase and a dehydratase [PMID 8071365] [PMID 7805842]. The precedent enzyme, isoflavone reductase, catalyzes the stereo-specific formation of the 2'-hydroxyisoflavanones (6aS or 6aR configuration), which determines the stereochemistry of the subsequent pterocarpans, e.g. (+)-maackiain in pea and (-)-maackiain in chickpea. Pterocarpan phytoalexins are antimicrobial compounds in leguminous plants formed upon pathogenic attacks and similar biotic stress-related events. Maackiain is together with medicarpin the main pterocarpan phytoalexin in chickpea and occurs there exclusively in a (-)-(6aR,11aR)-configuration [PMID 8071365]. Maackiain was allocated within the two subtribes Diocleinae and Erythrininae to 12 species representing 4 genera. The biosynthetic route of maackiain starts with formononetin, a 4'-methoxylated isoflavone, which is also the origin for the pterocarpans medicarpin in chickpea and pisatin in pea. The biosynthetic route differs in essentially two additional steps, one introducing a hydroxyl group to the 3'-position of the isoflavone B-ring followed by another one forming the methylendioxy bridge of maackiain. The question of how the final stereochemistry is applied to the various pterocarpans is still under discussion. In leguminous plants pterocarpans have been found with different stereochemical orientation. Chick pea and alfalfa accumulate only (-)- or (6aR,11aR)-pterocarpans, whereas peanuts accumulate pterocarpans of the opposite stereochemistry (+)- (6aS, 11aS). The stereochemistry of this phytoalexins can be crucial since it has been found that pathogens cannot break down the opposite enantiomer of the pterocarpans usually found in their target plants. There are two possibilities to introduce stereo-specificity to pterocarpans, one is that the reduction of the first chiral center (6a), catalyzed by the isoflavanone reductase, determines the final stereochemistry of the pterocarpans. It has been argued that once this center is fixed the second chiral center (11a) cannot invert the stereochemistry which would cause undue ring strain [PMID 7805842]. This would require isoflavone reductase(s) catalyzing two different stereospecific reactions. The other possibility is that the stereochemistry alters after the first reduction. The isoflavones isolated to date possess only one configuration, which is the (-)- or (6aR,11aR). It is not clear yet how this configuration is converted into the opposite form such as in plants like pea and peanut, where the (+)-pterocarpans accumulate. It has been suggested that a special epimerase exists in this plants, which carries out the epimerization on the stage of either the isoflavanones or pterocarpanes. However the existence of such an enzyme remains to be shown [PMID 8071365] [PMID 7805842] [PMID 7625843].
